Cdc20 (MGI:MGI:1859866)
GO-CAM causal activity model. Organism: Mus musculus.

Annotated activities:
- Cdc20 acts causally upstream of or within mitotic spindle assembly [mutant phenotype: PMID 17325031]
- Cdc20 acts causally upstream of or within mitotic sister chromatid cohesion [genetic interaction: PMID 17325031]
- Cdc20 acts causally upstream of or within regulation of meiotic nuclear division [genetic interaction: PMID 16456547]
- Cdc20 acts causally upstream of or within mitotic metaphase [mutant phenotype: PMID 17325031]
- Cdc20 has protein binding; input Spatc1 [physical interaction: PMID 15280373]
- Cdc20 has protein binding; input Fbxo5 [physical interaction: PMID 15526037]
- Cdc20 has protein binding; input Fbxo43 [physical interaction: PMID 16456547]